EC 4.1.2.32: trimethylamine-oxide aldolase

Reaction catalysed:
- trimethylamine N-oxide + H(+) = dimethylamine + formaldehyde
Other names: trimethylamine-N-oxide formaldehyde-lyase
Class: Lyases (EC 4.-.-.-) > Carbon-carbon lyases (EC 4.1.-.-) > Aldehyde-lyases (EC 4.1.2.-)
Rhea reactions: trimethylamine N-oxide + H(+) = dimethylamine + formaldehyde (RHEA:20217)

Swiss-Prot proteins (1 in 1 organisms):
- Ruegeria pomeroyi (strain ATCC 700808 / DSM 15171 / DSS-3) (Silicibacter pomeroyi): tdm (Q5LT52)
